Organism: Lactobacillus johnsonii NCC 533
Source: RegPrecise 3
Regulator type: RNA regulatory element
Size: 1 genes in 1 operons
Method: comparative genomics reconstruction; positions are relative to the first gene's start codon

Regulated operons:
- metK. Element: TCGGTTAAGGTCCCG... at -67 (score 63.1). Genes: metK (LJ0677): S-adenosylmethionine synthetase (EC 2.5.1.6).

Regulon: SMK_box_riboswitch regulon
Biological process: Methionine metabolism
Effector: S-adenosylmethionine
Regulator family: RF01767
Regulog: SMK_box_riboswitch - Lactobacillaceae
